Dexchlorpheniramine maleate H1-Antihistamine Immune Response Action Pathway (SMP0175138)

Organism: Homo sapiens
Category: Metabolite Pathway / Drug Action

Description:
Dexchlorpheniramine maleate is a first generation H1-antihistamine used to treat allergic and vasomotor rhinitis, allergic conjunctivitis, and mild urticaria and angioedema. H1-antihistamines interfere with the agonist action of histamine at the H1 receptor and are administered to attenuate inflammatory process in order to treat conditions such as allergic rhinitis, allergic conjunctivitis, and urticaria. H1-antihistamines act on H1 receptors in T-cells to inhibit the immune response, in blood vessels to constrict dilated blood vessels, and in smooth muscles of lungs and intestines to relax those muscles. H1-antihistamines interfere with the agonist action of histamine at the H1 receptor and are administered to attenuate inflammatory process in order to treat conditions such as allergic rhinitis, allergic conjunctivitis, and urticaria. Reducing the activity of the NF-κB immune response transcription factor through the phospholipase C and the phosphatidylinositol (PIP2) signalling pathways also decreases antigen presentation and the expression of pro-inflammatory cytokines, cell adhesion molecules, and chemotactic factors. Furthermore, lowering calcium ion concentration leads to increased mast cell stability which reduces further histamine release. First-generation antihistamines readily cross the blood-brain barrier and cause sedation and other adverse central nervous system (CNS) effects (e.g. nervousness and insomnia). Second-generation antihistamines are more selective for H1-receptors of the peripheral nervous system (PNS) and do not cross the blood-brain barrier. Consequently, these newer drugs elicit fewer adverse drug reactions.

Proteins:
Nuclear factor NF-kappa-B p105 subunit (NFKB1, P19838); Inositol 1,4,5-trisphosphate receptor type 1 (ITPR1, Q14643); Protein kinase C alpha type (PRKCA, P17252); Voltage-dependent P/Q-type calcium channel subunit alpha-1A (CACNA1A, O00555); Voltage-dependent L-type calcium channel subunit beta-1 (CACNB1, Q02641); Voltage-dependent calcium channel subunit alpha-2/delta-2 (CACNA2D2, Q9NY47); Histamine H1 receptor (HRH1, P35367); Phospholipase

Genes in the diagram:
PRKCB, GNAQ, PLCB1

Compounds and other labels in the diagram:
Antigen; Calcium; Dexchlorpheniramine; diacylglycerol; Histamine; Inhibition; Inositol 1,4,5-trisphosphate; Phosphatidylinositol 4,5-bisphosphate; Protein

References:
PMID 22035879, PMID 7913608, PMID 2174351, PMID 31869110, PMID 29126136, PMID 11118617, PMID 10760467, PMID 9628581, PMID 7945203, PMID 7852357, PMID 7500840, PMID 11176968, PMID 10049321, PMID 8898206, PMID 1385409, PMID 1309651, PMID 7916667, PMID 9880589